SBML model, repository NIB-SI/skm-pss-adapters: output-no-genes (part 8 of 8)

626. rx00691 (non-covalent binding): MPPBETA[AT3G02090] + VPg [cytoplasm] (s_VPg_cyt_p) => MPPBETA|VPg
   note:To gain insights about the interaction between potyviral NIa and the host cell during infection, we constructed Tobacco etch virus (TEV, genus Potyvirus) infectious clones in which the VPg or the NIaPro domains of NIa were tagged with the affinity polypeptide Twin-Strep-tag and identified the host proteins targeted by the viral proteins by affinity purification followed by mass spectrometry analysis (AP-MS).
627. rx00879: JAM[AT1G01260,AT2G46510,AT4G16430] [cytoplasm] (s_JAM_cyt_pa) => JAM[AT1G01260,AT2G46510,AT4G16430] [cytoplasm] (s_JAM_cyt_p)
   modifier: MYC3[AT5G46760]
   note:bHLH003, bHLH013 and bHLH017 are mainly nuclear proteins and bind DNA with similar specificity to that of MYC2, MYC3 and MYC4, but lack a conserved activation domain, suggesting that repression is achieved by competition for the same cis-regulatory elements
628. rx00668 (non-covalent binding): VPg [cytoplasm] (s_VPg_cyt_p) + FQR1[AT5G54500] => FQR1|VPg
   note:To gain insights about the interaction between potyviral NIa and the host cell during infection, we constructed Tobacco etch virus (TEV, genus Potyvirus) infectious clones in which the VPg or the NIaPro domains of NIa were tagged with the affinity polypeptide Twin-Strep-tag and identified the host proteins targeted by the viral proteins by affinity purification followed by mass spectrometry analysis (AP-MS).
629. rx00880: JAM[AT1G01260,AT2G46510,AT4G16430] [cytoplasm] (s_JAM_cyt_pa) => JAM[AT1G01260,AT2G46510,AT4G16430] [cytoplasm] (s_JAM_cyt_p)
   modifier: MYC4[AT4G17880]
   note:bHLH003, bHLH013 and bHLH017 are mainly nuclear proteins and bind DNA with similar specificity to that of MYC2, MYC3 and MYC4, but lack a conserved activation domain, suggesting that repression is achieved by competition for the same cis-regulatory elements
630. rx00511: NPR1[AT1G64280] [nucleus] (s_NPR1_nuc_p) => NPR1[AT1G64280] [nucleus] (s_NPR1_nuc_pa)
   modifier: TCP8,14,15[AT1G58100,AT1G69690,AT3G47620]
   note:Together, results from Y2H and Co-IP assays indicate that TCP8, TCP14, and TCP15 physically interact with NPR1.
631. rx00881 (non-covalent binding): CIPK3[AT2G26980] + CBL3|Ca2+ => CBL3|CIPK3|Ca2+
   note:Three phylogenetically related CIPKs (CIPK3, CIPK9 and CIPK26; hereafter CIPK3/9/26) drew particular attention because of their interaction with CBL2 and CBL3 (hereafter CBL2/3) in the tonoplast23,24, where the CAX transporters reside. CBL2/3, CIPK3/9/26 and CAX1/3 showed overlapping mRNA expression patterns in both roots and leaves.We also found that a functional CBL–CIPK module required both CIPK kinase activity and its interaction with CBL
632. rx00512 (non-covalent binding): PEP[AT2G22000,AT5G09976,AT5G09978,AT5G09980,AT5G09990,AT5G64890,AT5G64900,AT5G64905] + PEPR[AT1G17750,AT1G73080] => PEPR1|PEP1
   note:Here we examined the perception of the damage-associated molecular pattern peptide 1 (AtPep1), an endogenous peptide of Arabidopsis identified earlier and shown to be perceived by the leucine-rich repeat protein kinase PEPR1. The double mutant also fails to respond to AtPep2 and AtPep3, two distant homologues of AtPep1 on the basis of homology screening, implying that the PEPR1 and PEPR2 are responsible for their perception too.
633. rx00692 (non-covalent binding): ATPC1[AT4G04640] + VPg [cytoplasm] (s_VPg_cyt_p) => ATPC1|VPg
   note:To gain insights about the interaction between potyviral NIa and the host cell during infection, we constructed Tobacco etch virus (TEV, genus Potyvirus) infectious clones in which the VPg or the NIaPro domains of NIa were tagged with the affinity polypeptide Twin-Strep-tag and identified the host proteins targeted by the viral proteins by affinity purification followed by mass spectrometry analysis (AP-MS).
634. rx00882 (non-covalent binding): CIPK9[AT1G01140] + CBL3|Ca2+ => CBL3|CIPK9|Ca2+
   note:Three phylogenetically related CIPKs (CIPK3, CIPK9 and CIPK26; hereafter CIPK3/9/26) drew particular attention because of their interaction with CBL2 and CBL3 (hereafter CBL2/3) in the tonoplast23,24, where the CAX transporters reside. CBL2/3, CIPK3/9/26 and CAX1/3 showed overlapping mRNA expression patterns in both roots and leaves.We also found that a functional CBL–CIPK module required both CIPK kinase activity and its interaction with CBL
635. rx00883 (non-covalent binding): CIPK26[AT5G21326] + CBL3|Ca2+ => CBL3|CIPK26|Ca2+
   note:Three phylogenetically related CIPKs (CIPK3, CIPK9 and CIPK26; hereafter CIPK3/9/26) drew particular attention because of their interaction with CBL2 and CBL3 (hereafter CBL2/3) in the tonoplast23,24, where the CAX transporters reside. CBL2/3, CIPK3/9/26 and CAX1/3 showed overlapping mRNA expression patterns in both roots and leaves.We also found that a functional CBL–CIPK module required both CIPK kinase activity and its interaction with CBL
636. rx00513 (non-covalent binding): PEPR1|PEP1 + BIK1[AT2G39660] [cytoplasm] (s_BIK1_cyt_pa) => BIK1|PEPR1|PEP1
   note:Following ligand perception, PRR triggers downstream signaling events involving dynamic protein association/ dissociation in the receptor complexes. The LRR-RLK BRI1-ASSOCIATED RECEPTOR KINASE1 (BAK1) (and related SOMATIC EMBRYOGENESIS RECEP- TOR KINASEs (SERKs)), initially described as a co-receptor for the LRR-RLK brassinosteroid receptor BRI1 [6–8], is recruited to LRR-RLK PRRs such as FLAGEL- LIN SENSING2 (FLS2), ELONGATION FACTOR (EF)-TU RECEPTOR (EFR), and PEP RECEPTOR1 (PEPR1)/PEPR2, which recognize the bacterial MAMPs flagellin (flg22 epitope) and EF-Tu (elf18 epitope) and endogenous PROPEP peptide-derived DAMPs (Pep epi- topes), respectively [9–12].
637. rx00663 (non-covalent binding): PR-3 like[AT2G43590] + VPg [cytoplasm] (s_VPg_cyt_p) => PR-3|VPg
   note:To gain insights about the interaction between potyviral NIa and the host cell during infection, we constructed Tobacco etch virus (TEV, genus Potyvirus) infectious clones in which the VPg or the NIaPro domains of NIa were tagged with the affinity polypeptide Twin-Strep-tag and identified the host proteins targeted by the viral proteins by affinity purification followed by mass spectrometry analysis (AP-MS).
638. rx00884 (non-covalent binding): PR1[AT2G14580,AT2G14610,SOTUB09G006090.1.1,SOTUB09G006100.1.1,SOTUB09G006110.1.1] [cytoplasm] (s_PR1_cyt_p) + cholesterol => PR1|cholesterol
   note:Sterol-binding activity of PR-1 proteins is essential for antimicrobial activity for sterol auxotrophic pathogens such as phytophtora
639. rx00444 (non-covalent binding): MYC3[AT5G46760] + NPR1[AT1G64280] [cytoplasm] (s_NPR1_cyt_pa) => MYC3|NPR1
   note:NPR1 also strongly interacted with MYC2, MYC3, and MYC4
640. rx00545: PYL[AT1G01360,AT2G40330] [cytoplasm] (s_PYL_cyt_pa) => PYL[AT1G01360,AT2G40330] [cytoplasm] (s_PYL_cyt_p)
   modifier: TORC1
   note:TOR phosphorylation of PYLs prevents activation of stress responses when stress is absent.
641. rx00446 (non-covalent binding): MYC4[AT4G17880] + NPR1[AT1G64280] [cytoplasm] (s_NPR1_cyt_pa) => MYC4|NPR1
   note:NPR1 also strongly interacted with MYC2, MYC3, and MYC4
642. rx00885: Phytophthora [cytoplasm] (s_Phytophthora_cyt_abst) => Phytophthora [cytoplasm] (s_Phytophthora_cyt_absta)
   modifier: cholesterol
   note:Sterol-binding activity of PR-1 proteins is essential for antimicrobial activity for sterol auxotrophic pathogens such as phytophtora
643. rx00886 (non-covalent binding): CIPK3[AT2G26980] + CBL2[AT5G55990] => CBL2|CIPK3
   note:A combination of Y2H- and BiFC-assays showed that CBL2/3 interact with and recruit CIPK3/9/23/26 to the tonoplast
644. rx00540 (biochemical reaction): Prep [cytoplasm] => L-arogenate [cytoplasm]
   modifier: PA[AT2G22250]
   note:The initial step of the arogenate pathway is catalyzed by PPA-AT, which converts prephenate to arogenate
645. rx00697: (nothing) => CPI8[SOTUB03G015970.1.1]
   modifier: MYC2[AT1G32640] [nucleus] (s_MYC2_nuc_pa)
   note:In all five [CPI8] promoters tested with the LUC assay, we confirmed that a statistically significant induction occurs when treated with JA. Induction is accompanied by two increases in activity after approx. three and 19 hours after the start of the treatment [...]. Original text: Pri vseh petih [CPI8] promotorjih, ki smo jih testirali s testom z LUC, smo potrdili, da pri tretiranju z JA pride do statistično značilne indukcije. Indukcijo spremljata dva porasta aktivnosti po pribl. treh in 19 urah po začetku tretiranja [...].
646. rx00220 (non-covalent binding): TDX[AT3G17880] + HC-Pro [cytoplasm] (s_HCPro_cyt_p) => HC-Pro|TDX
647. rx00887 (non-covalent binding): CBL2[AT5G55990] + CIPK9[AT1G01140] => CBL2|CIPK9
   note:A combination of Y2H- and BiFC-assays showed that CBL2/3 interact with and recruit CIPK3/9/23/26 to the tonoplast
648. rx00698: (nothing) => MC[SOTUB06G030610.1.1]
   modifier: MYC2[AT1G32640] [nucleus] (s_MYC2_nuc_pa)
649. rx00221 (non-covalent binding): RBC[AT1G67090,AT5G38430,ATCG00490] [cytoplasm] (s_RBC_cyt_pa) + P3 [cytoplasm] (s_P3_cyt_p) => P3|RBC
650. rx00541 (biochemical reaction): L-arogenate [chloroplast] => Phe [chloroplast]
   modifier: ADT[AT1G08250,AT1G11790,AT2G27820,AT3G07630,AT3G44720,AT5G22630]
   note:Prephenate is first transaminated to L-arogenate, then dehydrated and decarboxy-lated to phenylalanine [...] catalyzed by arogenate dehydratase (ADT)
651. rx00047 (non-covalent binding): MYC2[AT1G32640] [nucleus] (s_MYC2_nuc_pa) + JAZ[AT1G17380,AT1G19180,AT1G30135,AT1G48500,AT1G70700,AT1G72450,AT1G74950,AT2G34600,AT3G17860,AT3G43440,AT5G13220,AT5G20900] [nucleus] => JAZ|MYC
652. rx00598: (nothing) => ADH1[AT1G77120]
   modifier: ERF-VII[AT1G53910,AT1G72360,AT2G47520,AT3G14230,AT3G16770] [cytoplasm] (s_ERFVII_cyt_pa)
   note:This suggests that stabilization of any of the three ERF-VII RAPs is sufficient to upregulate ADH1 and its gene product.
653. rx00888 (non-covalent binding): CBL2[AT5G55990] + CIPK23[AT1G30270] => CBL2|CIPK23
   note:A combination of Y2H- and BiFC-assays showed that CBL2/3 interact with and recruit CIPK3/9/23/26 to the tonoplast
654. rx00543 (biochemical reaction): CA [cytoplasm] => p-Coumaric acid
   modifier: CYP73A5[AT2G30490]
   KEGG R02253
   note:[...] the CYP73A5 protein catalyzed the hydroxylation of trans-cinnamic acid to produce p-coumaric acid
655. rx00582: (nothing) => HC-Pro [cytoplasm] (s_HCPro_cyt_pa)
   modifier: potyvirus [cytoplasm] (s_potyvirus_cyt_f)
   note:Inside the infected cells, the viral RNA of potyvirids is uncoated and translated into polyproteins which are proteolytically processed by viral-encoded proteinases producing, in most cases, the following mature viral gene products: P1, the helper component proteinase (HCPro), P3, 6K1, CI, 6K2, NIa (VPg + Pro), NIb and CP.
656. rx00699: CNGC2[AT5G15410] [cytoplasm] (s_CNGC2_cyt_p) => CNGC2[AT5G15410] [cytoplasm] (s_CNGC2_cyt_pa)
   modifier: Heat
   note:[...] CNGC2, and CNGC4 were found to be major regulatory components of the land plant thermosensory machinery controlling the HSR and acquired thermotolerance.
657. rx00889 (non-covalent binding): CIPK26[AT5G21326] + CBL2[AT5G55990] => CBL2|CIPK26
   note:A combination of Y2H- and BiFC-assays showed that CBL2/3 interact with and recruit CIPK3/9/23/26 to the tonoplast
658. rx00700 (transport): Ca2+ [extracellular] => Ca2+ [cytoplasm]
   modifier: CNGC2[AT5G15410] [cytoplasm] (s_CNGC2_cyt_pa)
   note:The combination of various CNGC isoforms to encode specific types of Ca2+ channels could help assigning different Ca2+ signatures to disparate stimuli that all generate increases in cytoplasmic Ca2+
659. rx00890 (non-covalent binding): CBL3[AT4G26570] + CIPK3[AT2G26980] => CBL3|CIPK3
   note:A combination of Y2H- and BiFC-assays showed that CBL2/3 interact with and recruit CIPK3/9/23/26 to the tonoplast
660. rx00583: (nothing) => P3 [cytoplasm] (s_P3_cyt_pa)
   modifier: potyvirus [cytoplasm] (s_potyvirus_cyt_f)
   note:Inside the infected cells, the viral RNA of potyvirids is uncoated and translated into polyproteins which are proteolytically processed by viral-encoded proteinases producing, in most cases, the following mature viral gene products: P1, the helper component proteinase (HCPro), P3, 6K1, CI, 6K2, NIa (VPg + Pro), NIb and CP.
661. rx00701: CAT[AT1G20620,AT1G20630,AT4G35090,SOTUB12G027890.1.1] [peroxisome] (s_CAT_per_p) => CAT[AT1G20620,AT1G20630,AT4G35090,SOTUB12G027890.1.1] [peroxisome] (s_CAT_per_pa)
   modifier: CML|Ca2+ [cytoplasm]
   note:Our results suggest that increased cytosolic Ca2+ can reduce H2O2 levels by means of Ca2+/CaM-mediated stimulation of catalase activity
662. rx00702: (nothing) => RBOH[AT1G09090,AT1G19230,AT1G64060,AT3G45810,AT4G11230,AT4G25090,AT5G07390,AT5G47910,AT5G51060,AT5G60010,SOTUB06G025550.1.1,SOTUB06G025580.1.1,SOTUB08G028720.1.1] [cytoplasm]
   modifier: ERF-VII[AT1G53910,AT1G72360,AT2G47520,AT3G14230,AT3G16770] [cytoplasm] (s_ERFVII_cyt_pa)
   note:Under stress conditions, ERF74 moves into the nucleus, binds to the RbohD promoter and strongly up-regulates its expression within a few minutes
663. rx00891 (non-covalent binding): CIPK9[AT1G01140] + CBL3[AT4G26570] => CBL3|CIPK9
   note:A combination of Y2H- and BiFC-assays showed that CBL2/3 interact with and recruit CIPK3/9/23/26 to the tonoplast
664. rx00584: (nothing) => CP [cytoplasm] (s_CP_cyt_pa)
   modifier: potyvirus [cytoplasm] (s_potyvirus_cyt_f)
   note:Inside the infected cells, the viral RNA of potyvirids is uncoated and translated into polyproteins which are proteolytically processed by viral-encoded proteinases producing, in most cases, the following mature viral gene products: P1, the helper component proteinase (HCPro), P3, 6K1, CI, 6K2, NIa (VPg + Pro), NIb and CP.
665. rx00703 (non-covalent binding): DELLA[AT1G14920,AT1G66350,AT2G01570,AT3G03450,AT5G17490] [nucleus] (s_DELLA_nuc_p) + GI[AT1G22770] [nucleus] => GAI|GI
   note:GI Interacts with the DELLA Proteins
666. rx00567: MSL[AT1G53470,AT1G58200,AT1G78610,AT2G17000,AT2G17010,AT3G14810,AT4G00290,AT5G10490,AT5G12080,AT5G19520] [cytoplasm] (s_MSL_cyt_p) => MSL[AT1G53470,AT1G58200,AT1G78610,AT2G17000,AT2G17010,AT3G14810,AT4G00290,AT5G10490,AT5G12080,AT5G19520] [cytoplasm] (s_MSL_cyt_pa)
   modifier: Waterlogging
   note:MECHANOSENSITIVE CHANNEL OF SMALL CONDUCTANCE-LIKE (MSL) are non-selective ion channels activated by tension caused by hypoosmolarity
667. rx00892 (non-covalent binding): CBL3[AT4G26570] + CIPK23[AT1G30270] => CBL3|CIPK23
   note:A combination of Y2H- and BiFC-assays showed that CBL2/3 interact with and recruit CIPK3/9/23/26 to the tonoplast
668. rx00585: (nothing) => CI [cytoplasm] (s_CI_cyt_pa)
   modifier: potyvirus [cytoplasm] (s_potyvirus_cyt_f)
   note:Inside the infected cells, the viral RNA of potyvirids is uncoated and translated into polyproteins which are proteolytically processed by viral-encoded proteinases producing, in most cases, the following mature viral gene products: P1, the helper component proteinase (HCPro), P3, 6K1, CI, 6K2, NIa (VPg + Pro), NIb and CP.
669. rx00704 (non-covalent binding): PIF4[AT2G43010] + GI[AT1G22770] [cytoplasm] => GI|PIF4
   note:Given the physical interaction between GI and PIFs through a region containing the bHLH domain, we hypothesized that GI could function to prevent the access of PIFs to their target promoters and/or affect their stability.
670. rx00893 (non-covalent binding): CBL3[AT4G26570] + CIPK26[AT5G21326] => CBL3|CIPK26
   note:A combination of Y2H- and BiFC-assays showed that CBL2/3 interact with and recruit CIPK3/9/23/26 to the tonoplast
671. rx00775 (non-covalent binding): HSP90[AT2G04030,AT3G07770,AT4G24190,AT5G52640,AT5G56000,AT5G56010,AT5G56030] + FKBP42[AT3G21640] => FKBP42|HSP90
   note:Interaction of the AtFKBP42 TPR domain with the COOH-terminal region of AtHsp90.1
672. rx00894: (nothing) => TIC56
   modifier: bHLH93[SOLTU.DM.02G007350]
   note:StbHLH93 activates the expression of TIC56 in the tuber of potato
673. rx00586: (nothing) => VPg [cytoplasm] (s_VPg_cyt_pa)
   modifier: potyvirus [cytoplasm] (s_potyvirus_cyt_f)
   note:Inside the infected cells, the viral RNA of potyvirids is uncoated and translated into polyproteins which are proteolytically processed by viral-encoded proteinases producing, in most cases, the following mature viral gene products: P1, the helper component proteinase (HCPro), P3, 6K1, CI, 6K2, NIa (VPg + Pro), NIb and CP.
674. rx00895: (nothing) => DXPS2[AT4G15560]
   modifier: HY5[AT5G11260] [cytoplasm] (s_HY5_cyt_pa)
   note:PIF1 and HY5 interact with the promoters of the MEP pathway genes in vivo
675. rx00588: (nothing) => miR168[AT4G19395,MIR168] [nucleus]
   modifier: HC-Pro [cytoplasm] (s_HCPro_cyt_pa)
   note:Using a transient assay, which mimics the virus infection process, we revealed that four different VSRs (p122, p38, HcPro and 2b) were also able to induce miR168.
676. rx00776: (nothing) => ADR1[AT1G33560]
   modifier: SARD1[AT1G73805] [cytoplasm]
   note:ADR1, ADR-L1 and ADR-L2 encode three closely related CC-NB-LRR proteins required for immunity mediated by TIR-NB-LRR R proteins RPP2 and RPP4. They were also identified as candidate target genes of SARD1 by ChIP-seq (Table 1). ChIP-PCR analysis confirmed that SARD1 binds to the promoter regions of these three genes (Fig. 5d).
677. rx00589: (nothing) => AGO1[AT1G48410] [nucleus]
   modifier: miR168[AT4G19395,MIR168] [cytoplasm] (s_miR168_cyt_pa)
   note:Moreover, we show that in virus-infected plants the elevated level of miR168 is associated with the induced AGO1 mRNA expression but reduced AGO1 protein accumulation [...].
678. rx00896: (nothing) => DXR[AT5G62790]
   modifier: HY5[AT5G11260] [cytoplasm] (s_HY5_cyt_pa)
   note:PIF1 and HY5 interact with the promoters of the MEP pathway genes in vivo
679. rx00621 (non-covalent binding): VPg [cytoplasm] (s_VPg_cyt_p) + PAB2[AT4G34110] => PABP2|VPg
   note:In addition, both VPg and NIb interact with the poly(A)-binding proteins PABP2 (At4g34110), PABP4 (At2g23350), and PABP8 (At1g49760).
680. rx00777: (nothing) => ADR1-L1[AT4G33300]
   modifier: SARD1[AT1G73805] [cytoplasm]
   note:ADR1, ADR-L1 and ADR-L2 encode three closely related CC-NB-LRR proteins required for immunity mediated by TIR-NB-LRR R proteins RPP2 and RPP4. They were also identified as candidate target genes of SARD1 by ChIP-seq (Table 1). ChIP-PCR analysis confirmed that SARD1 binds to the promoter regions of these three genes (Fig. 5d).
681. rx00897: (nothing) => DXPS2[AT4G15560]
   modifier: PIF1[AT2G20180]
   note:PIF1 and HY5 interact with the promoters of the MEP pathway genes in vivo
682. rx00590: (nothing) => viral dsRNA
   modifier: potyvirus [cytoplasm] (s_potyvirus_cyt_f)
   note:Production of viral derived dsRNA.
683. rx00778: (nothing) => ADR1-L2[AT5G04720]
   modifier: SARD1[AT1G73805] [cytoplasm]
   note:ADR1, ADR-L1 and ADR-L2 encode three closely related CC-NB-LRR proteins required for immunity mediated by TIR-NB-LRR R proteins RPP2 and RPP4 (ref. 35). They were also identified as candidate target genes of SARD1 by ChIP-seq (Table 1). ChIP-PCR analysis confirmed that SARD1 binds to the promoter regions of these three genes (Fig. 5d).
684. rx00591 (biochemical reaction): viral dsRNA => vsiRNA
   modifier: DCL2,4[AT3G03300,AT5G20320]
   note:ribonuclease type III-like enzymes named Dicer that process double-stranded RNA (dsRNA) into small RNA duplexes. In Arabidopsis, DCL2 and DCL4 process double-stranded RNA into 22 and 21 nucleotide small interfering (si)RNAs, respectively [...].
685. rx00779: (nothing) => ADR1[AT1G33560]
   modifier: CBP60G[AT5G26920] [cytoplasm]
   note: ChIP-PCR experiments showed that CBP60g is also targeted to the promoter regions of ADR1, ADR-L1 and ADR-L2
686. rx00780: (nothing) => ADR1-L1[AT4G33300]
   modifier: CBP60G[AT5G26920] [cytoplasm]
   note: ChIP-PCR experiments showed that CBP60g is also targeted to the promoter regions of ADR1, ADR-L1 and ADR-L2
687. rx00898 (non-covalent binding): PIF3,4[SOTUB01G039200.1.1] + SP6A[SOLTU.DM.05G026370.1] => PIF3-TOC1-SP6A complex
   note: Interaction in the nucleus was observed between StTOC1 and StSP6A (Fig. 6A), StTOC1 and StPIF3 (Fig. 6E) and StTOC1 with itself (Fig. 6D).
688. rx00592 (biochemical reaction): SAMe [cytoplasm] (s_SAMe_cyt_mr) + vsiRNA => me-vsiRNA [cytoplasm] (s_mevsiRNA_cyt_mr) + SAH
   modifier: HEN1[AT4G20910] [cytoplasm] (s_HEN1_cyt_pa)
   note:ribonuclease type III-like enzymes named Dicer that process double-stranded RNA (dsRNA) into small RNA duplexes. In Arabidopsis, DCL2 and DCL4 process double-stranded RNA into 22 and 21 nucleotide small interfering (si)RNAs, respectively [...].
689. rx00781: (nothing) => ADR1-L2[AT5G04720]
   modifier: CBP60G[AT5G26920] [cytoplasm]
   note: ChIP-PCR experiments showed that CBP60g is also targeted to the promoter regions of ADR1, ADR-L1 and ADR-L2
690. rx00593 (non-covalent binding): AGO1[AT1G48410] [cytoplasm] (s_AGO1_cyt_mr) + me-vsiRNA [cytoplasm] (s_mevsiRNA_cyt_pa) => RISC - vsiRNA [cytoplasm] (s_RISCvsiRNA_cyt_ca)
   note:RISC includes an Argonaute protein bound to the single-stranded siRNA
691. rx00899: (nothing) => DXR[AT5G62790]
   modifier: PIF1[AT2G20180]
   note:PIF1 and HY5 interact with the promoters of the MEP pathway genes in vivo
692. rx00622 (non-covalent binding): PAB4[AT2G23350] + VPg [cytoplasm] (s_VPg_cyt_p) => PABP4|VPg
   note:In addition, both VPg and NIb interact with the poly(A)-binding proteins PABP2 (At4g34110), PABP4 (At2g23350), and PABP8 (At1g49760).
693. rx00782 (non-covalent binding): FKBP42[AT3G21640] + CAM1[AT5G37780] => FKBP42|CAM
   note:CaM binding of AtFKBP42
694. rx00901: (nothing) => ISPH[AT4G34350] [cytoplasm] (s_ISPH_cyt_p)
   modifier: PIF1[AT2G20180]
   note:PIF1 and HY5 interact with the promoters of the MEP pathway genes in vivo
695. rx00902 (biochemical reaction): CLA => MeCLA
   modifier: CLAMT[AT4G36470]
   note:Among 24 SABATH members in Arabidopsis, the gene product of At4g36470, which we named CLA methyltransferase (CLAMT), indeed efficiently catalyzed CLA methylation.
696. rx00783: MPK7[SOTUB08G028940.1.1] [cytoplasm] (s_MPK7_cyt_p) => MPK7[SOTUB08G028940.1.1] [cytoplasm] (s_MPK7_cyt_pa)
   modifier: MKK1[SOTUB12G010200.1.1]
   note:StMPK7 interacts with potato StMKK1 and is phosphorylated by this MAPKK
697. rx00581 (non-covalent binding): HC-Pro [cytoplasm] (s_HCPro_cyt_pa) + me-vsiRNA [cytoplasm] (s_mevsiRNA_cyt_pa) => HC-Pro|vsiRNA
   note:HC-Pro was shown to sequester viral siRNAs away from AGO1, AGO2 and AGO10, leading to the obvious proposal that HC-Pro interferes with antiviral silencing by preventing AGOs from loading with virus-derived siRNAs.
698. rx00784: (nothing) => BAK1[AT4G33430]
   modifier: SARD1[AT1G73805] [cytoplasm]
   note:Among the candidate target genes of SARD1 identified by ChIP-seq, eight genes including BAK1, BKK1, AGB1, BIK1, MEKK1, MKK4, MPK3 and CPK4 (Table 1) were previously shown to encode positive regulators of PTI. Binding of SARD1 to the promoter regions of these genes was further confirmed by ChIP-PCR (Fig. 6a).
699. rx00594 (biochemical reaction): SAH => L-homo-cys
   modifier: SAHH[AT3G23810] [cytoplasm]
   note:The methylation reaction by-product SAH is subsequently broken down to adenosine and l–homocysteine by an enzyme called S–adenosyl-l–homocysteine hydrolase (SAHH)
700. rx00904: (nothing) => BN2[SOTUB04G034100.1.1] [cytoplasm] (s_BN2_cyt_p)
   modifier: CAMTA3[AT2G22300,SOTUB04G020530.1.1] [cytoplasm] (s_CAMTA3_cyt_pa)
   note:CAMTA3 activates Bifunctional nuclease-2 (BN2) transcription
701. rx00785: ELF3[AT2G25930] [cytoplasm] (s_ELF3_cyt_pa) => ELF3[AT2G25930] [cytoplasm] (s_ELF3_cyt_p)
   modifier: Heat
   note:High temperatures promote condensation of ELF3, and the inhibition of ELF3-DNA binding.
702. rx00905 (degradation): miR168[AT4G19395,MIR168] [cytoplasm] (s_miR168_cyt_mi) => (nothing)
   modifier: BN2[SOTUB04G034100.1.1] [cytoplasm] (s_BN2_cyt_pa)
   note:BN2 stabilizes mRNAs encoding key components of RNAi machinery, notably AGONAUTE1/2 and DICER-LIKE1, by degrading their cognate microRNAs
703. rx00786: (nothing) => PIF4[AT2G43010]
   modifier: ELF3[AT2G25930] [cytoplasm] (s_ELF3_cyt_pa)
   note:At cooler temperatures, ELF3 (as part of the evening complex) represses the expression of PIF4. As temperatures rise, a PrLD in ELF3 promotes its phase separation and the formation of liquid droplets, thus relieving the transcriptional repression of PIF4
704. rx00595 (biochemical reaction): L-homo-cys => L-Met
   modifier: MS[AT3G03780,AT5G17920]
   note: l-homocysteine is recycled back to l-methionine by methionine synthase.
705. rx00906: MKK1[AT4G26070] [cytoplasm] (s_MKK1_cyt_p) => MKK1[AT4G26070] [cytoplasm] (s_MKK1_cyt_pa)
   modifier: MAPKKK8[AT4G08500] [cytoplasm] (s_MAPKKK8_cyt_pa)
   note:MKK1 and MKK2 interact with MPK4 and MEKK1 in vivo
706. rx00788: (nothing) => GA20ox[AT1G44090,AT1G60980,AT4G25420,AT5G07200,AT5G51810,SOTUB01G031210.1.1,SOTUB03G007160.1.1,SOTUB09G017710.1.1,SOTUB10G011620.1.1,SOTUB11G029030.1.1] [cytoplasm] (s_GA20ox_cyt_p)
   modifier: PHOR1[SOTUB04G023130.1.1]
   note:Using RNA gel blot analysis, we have detected increased steady-state levels of the GA 20-oxidase mRNA and reduced levels of the GA 2-oxidase transcript in the PHOR1 antisense lines.
707. rx00907: MKK2[AT4G29810] [cytoplasm] (s_MKK2_cyt_p) => MKK2[AT4G29810] [cytoplasm] (s_MKK2_cyt_pa)
   modifier: MAPKKK8[AT4G08500] [cytoplasm] (s_MAPKKK8_cyt_pa)
   note:MKK1 and MKK2 interact with MPK4 and MEKK1 in vivo
708. rx00596: (nothing) => viral dsRNA
   modifiers: RDR1,6[AT1G14790,AT3G49500], vsiRNA
   note:Our findings demonstrate that in addition to the components involved in dicing and slicing, the RNA silencing antiviral defense in plants requires an essential RDR function to amplify viral siRNAs by either RDR1 or RDR6.
709. rx00908: MPK4[AT4G01370] [cytoplasm] (s_MPK4_cyt_p) => MPK4[AT4G01370] [cytoplasm] (s_MPK4_cyt_pa)
   modifier: MKK2[AT4G29810] [cytoplasm] (s_MKK2_cyt_pa)
   note:MKK1 and MKK2 interact with MPK4 and MEKK1 in vivo
710. rx00008 (non-covalent binding): ET + ETR[AT1G04310,AT1G66340,AT2G40940,AT3G04580,AT3G23150] [endoplasmic reticulum] (s_ETR_er_pa) => ET|ETR
711. rx00789 (non-covalent binding): CIPK1[AT3G17510] + CBL1[AT4G17615] => CBL1|CIPK1
   note:in vivo protein interaction analyses by BiFC showed that CIPK1 engages in alternative complex formation with either CBL1 or CBL9
712. rx00910 (biochemical reaction): (nothing) => UDP-Glc
   modifier: Photosynthesis [chloroplast]
   KEGG ath00195, KEGG ath00710
   note:The dark reactions of photosynthesis (Calvin-Benson-Bassham cycle), comprise of the use of NADPH and ATP to fix CO2 and produce carbohydrates.
713. rx00911: Growth [cytoplasm] (s_Growth_cyt_pr) => Growth [cytoplasm] (s_Growth_cyt_pra)
   modifier: UDP-Glc
   note:Metabolic pathways which underlie plant growth, such as starch and protein metabolism [...], are regulated by sugar signals that indicate the availability of carbon.
714. rx00912: Photosynthesis [cytoplasm] (s_Photosynthesis_cyt_pra) => Photosynthesis [cytoplasm] (s_Photosynthesis_cyt_pr)
   modifier: CO2-deficiency [cytoplasm]
   KEGG ath00195
   note:CO2 deficiency slows down photosynthesis.
715. rx00790 (non-covalent binding): CBL9[AT5G47100] + CIPK1[AT3G17510] => CBL9|CIPK1
   note:in vivo protein interaction analyses by BiFC showed that CIPK1 engages in alternative complex formation with either CBL1 or CBL9
716. rx00913 (non-covalent binding): Ca2+ [cytoplasm] + CBL4[AT5G24270] => (nothing)
   note:45Ca2+-overlay assays confirmed that SOS3 is capable of binding Ca2+
717. rx00791: (nothing) => SERK4[AT2G13790]
   modifier: SARD1[AT1G73805] [cytoplasm]
   note:Among the candidate target genes of SARD1 identified by ChIP-seq, eight genes including BAK1, BKK1, AGB1, BIK1, MEKK1, MKK4, MPK3 and CPK4 (Table 1) were previously shown to encode positive regulators of PTI . Binding of SARD1 to the promoter regions of these genes was further confirmed by ChIP-PCR
718. rx00914 (non-covalent binding): CIPK24[AT5G35410] + CBL4[AT5G24270] => (nothing)
   note:SOS2 interacts with SOS3 in vitro as well as in the yeast two-hybrid assay.
719. rx00792: (nothing) => GB1[AT4G34460]
   modifier: SARD1[AT1G73805] [cytoplasm]
   note:Among the candidate target genes of SARD1 identified by ChIP-seq, eight genes including BAK1, BKK1, AGB1, BIK1, MEKK1, MKK4, MPK3 and CPK4 (Table 1) were previously shown to encode positive regulators of PTI . Binding of SARD1 to the promoter regions of these genes was further confirmed by ChIP-PCR
720. rx00793: (nothing) => BIK1[AT2G39660] [cytoplasm] (s_BIK1_cyt_p)
   modifier: SARD1[AT1G73805] [cytoplasm]
   note:Among the candidate target genes of SARD1 identified by ChIP-seq, eight genes including BAK1, BKK1, AGB1, BIK1, MEKK1, MKK4, MPK3 and CPK4 (Table 1) were previously shown to encode positive regulators of PTI . Binding of SARD1 to the promoter regions of these genes was further confirmed by ChIP-PCR